Possible Homo sapiens genes, matched automatically to the figure's text: ATR, ATRIP, CRB2, TOPBP1
Possible Mus musculus genes, matched automatically to the figure's text: Atr, Atrip, Crb2, Topbp1

Caption: Rad3ATR is initially activated via an ssDNA pathway which is independent of the Rad4TopBP1 AAD (right side). However, a secondary pathway of Rad3ATR activation, which is dependent on γH2A, its interaction with Crb253BP1 and requires the Rad4TopBP1 AAD domain is important to amplify levels of activated Rad3ATR and thus Chk1(left side). This chromatin Rad4-AAD pathway is of particular importance when the levels of ssDNA are low.
Paper: The Rad4TopBP1 ATR-Activation Domain Functions in G1/S Phase in a Chromatin-Dependent Manner. Su-Jiun Lin, et al. PLoS Genet. 2012 Jun;8(6):e1002801. PMC3386226, F8
Pathway figure: Rad4TopBP1 ATR-Activation Domain Functions in G1/S Phase in a Chromatin-Dependent Manner
